Organism: Mycoplasmopsis agalactiae (strain NCTC 10123 / CIP 59.7 / PG2) (Mycoplasma agalactiae)

Sub-pathway: AMP from adenine
Step 1 of 1: Adenine phosphoribosyltransferase, gene apt (MAG6960), UniProt A5IZD7, EC 2.4.2.7
  AMP + diphosphate = 5-phospho-alpha-D-ribose 1-diphosphate + adenine [RHEA:16609]
  Location: Cytoplasm
  Function: Catalyzes a salvage reaction resulting in the formation of AMP, that is energically less costly than de novo synthesis.
  Evidence for the pathway: by sequence model

Pathway: AMP biosynthesis via salvage pathway (purine metabolism) in Mycoplasmopsis agalactiae (strain NCTC 10123 / CIP 59.7 / PG2) (Mycoplasma agalactiae).
